Causal activity model. Organism: Homo sapiens.

1. calcium, potassium:sodium antiporter activity, enabled by SLC24A1 [PMID 26631410]
   calcium(2+) (located in cytosol) => calcium(2+) (located in extracellular region) [PMID 26631410]
   occurs in: photoreceptor outer segment membrane (part of retinal rod cell) [GO_REF:0000024]
   part of: intracellular calcium ion homeostasis (part of photoresponse recovery (part of visual perception)) [PMID 26631410]
   indirectly positively regulates (+) step 2 (GUCA1B calcium sensitive guanylate cyclase activator activity) [PMID 26631410]
2. calcium sensitive guanylate cyclase activator activity, enabled by GUCA1B [GO_REF:0000024]
   input: GUCY2F [GO_REF:0000024]
   occurs in: photoreceptor outer segment membrane (part of retinal rod cell) [PMID 9620085]
   part of: cellular response to calcium ion (part of photoresponse recovery (part of visual perception)) [GO_REF:0000024]
   small-molecule inhibitor (-): calcium(2+) (located in cytosol)
   directly positively regulates (+) step 3 (GUCY2F guanylate cyclase activity) [GO_REF:0000024]
3. guanylate cyclase activity, enabled by GUCY2F [PMID 29515371]
   GTP(4-) (located in cytosol) => 3',5'-cyclic GMP(1-) (located in cytosol) [PMID 29515371]
   occurs in: photoreceptor outer segment membrane (part of retinal rod cell) [GO_REF:0000024]
   part of: photoresponse recovery (part of visual perception) [GO_REF:0000024]
4. intracellularly cGMP-activated cation channel activity, enabled by intracellular cyclic nucleotide activated cation channel complex (made of CNGA1, CNGB1) [GO_REF:0000024]
   occurs in: photoreceptor outer segment membrane (part of retinal rod cell) [GO_REF:0000024]
   part of: visual perception [PMID 11379879, PMID 7479749]
   small-molecule activator (+): 3',5'-cyclic GMP(1-) (located in cytosol)

Gene products: CNGA1, CNGB1, GUCA1B, GUCY2F, SLC24A1

Model: Role of SLC24A1 (NCKX1) in rod phototransduction, photoresponse recovery step (Human)